nitrite oxidation

Organisms with evidence: Nitrobacter, Nitrobacter alkalicus, Nitrobacter hamburgensis, Nitrobacter vulgaris, Nitrobacter winogradskyi, Nitrococcus, Nitrospina, Nitrospira moscoviensis
Source: MetaCyc

Reactions in order:
1. 2 oxidized c-type cytochrome [out] + nitrite + H2O => 2 reduced c-type cytochrome [out] + 2 H+ + nitrate (EC 1.7.2.-; R247-RXN)
   enzyme: nitrite oxidoreductase [Nitrobacter hamburgensis], encoded by norA (Q71RU0) + norB (Q51075); cofactors: bis(guanylyl molybdopterin) cofactor, heme b
   enzyme: nitrite-cytochrome c oxidoreductase [Nitrobacter winogradskyi], encoded by norA (Q71RT8) + norB (Q6R887); cofactors: bis(guanylyl molybdopterin) cofactor; activated by Mn2+ (allosteric); inhibited by azide, HS- (irreversible), hydrogen cyanide (irreversible), nitrate (competitive); located in periplasm (sensu Gram-negative Bacteria)
   enzyme: nitrite oxidoreductase, gene not recorded (protein nitrite oxidoreductase α subunit + nitrite oxidoreductase β subunit); cofactors: bis(guanylyl molybdopterin) cofactor; inhibited by tungstate (competitive)
   enzyme: nitrate reductase (cytochrome c) [Nitrospira moscoviensis], encoded by norA, norB; located in membrane

Genes (2): norA, norB

Identifier: P282-PWY
Pathway class: Chemoautotrophic Energy Metabolism; Electron Transfer Chains
Expected taxonomic range: Nitrospinota; Pseudomonadota; Nitrospirae
References: PMID 7646315, 9687471, 8392510, 9726900, 6291614, 2856189

Summary:
Nitrification, the oxidation of ammonia to nitrate by microorganisms, is a key process in the global nitrogen cycle, resulting in nitrogen loss from ecosystems, eutrophication of surface and ground waters, and the production of atmospherically active trace gases. No known bacteria are capable of carrying out the whole process. Rather, ammonia oxidizers convert ammonia to nitrite (see ammonia oxidation I (aerobic)), while nitrite oxidizers oxidize nitrite to nitrate.

Four genera of nitrite-oxidizing bacteria have been isolated, which include Nitrobacter, Nitrospira, Nitrococcus and Nitrospina [Winogradsky, Watson71, Watson86].

The facultative chemolithotroph Nitrobacter is considered the dominant nitrite oxidizer in freshwater and terrestrial ecosystems, and four species are known: Nitrobacter winogradskyi, Nitrobacter hamburgensis, Nitrobacter vulgaris and Nitrobacter alkalicus. The other three genera are obligate lithoautotrophs, and have been isolated mostly from marine environments, although Nitrospira moscoviensis is a fresh water organism, isolated from a coroded iron pipe. Nitrospira is the dominant nitrite oxidizing genus in sewage sludge, aquaria, and bioreactors [PMID 9687471, 9726900]. Several of the obligate lithoautotrophs, including Nitrospira moscoviensis, have been shown to utilize nitrite as an energy source by the oxidation of nitrite under oxic conditions [PMID 7646315].

The key enzyme of nitrite oxidation is nitrite oxidoreductase (NOR), which catalyzes the conversion of nitrite to nitrate in all of the nitrite oxidizers. The enzyme is an iron-sulfur molybdoprotein, and nitrite is transformed at the molybdenum center by a two electron transfer, generating nitrate and molybdenum (IV). Under unaerobic conditions the enzyme is a nitrate reductase, catalyzing the reverse reaction [Meincke92]. The electrons that are released from the nitrite oxidoreductase complex are subsequently transferred to cytochrome c oxidase through several forms of cytochrome c550 [PMID 2856189]. Both soluble and membrane-bound class IA/B cytochrome c-550 proteins were purified and shown to be electron donors for theoxidase [PMID 6291614, 8392510].
